Candidate Homo sapiens genes, from OCR of the figure and alias matching: NLRP3, TLR4, FADD, SYK, MYD88, MALT1, IL16, IRF3, HMGB1

Caption: Diagram showing the different molecular mechanisms of non-canonical NLRP3 inflammasome activations. Left panel: Non-canonical caspase-8-dependent NLRP3 activation. TLR4 stimulation by PAMPs and/or DAMPs activates RIP1–FADD-caspase-8 intracellular signaling, which, besides promoting the NF-kB transcription step, can activate directly canonical NLRP3 oligomerization and assembly. In addition, fungi PAMPS (i.e., Candida albicans, fungal cell wall component β-glucans, and mycobacteria), via dectin-1 stimulation, can promote IL-1β transcription as well as the formation and activation of a mucosa-associated lymphoid tissue lymphoma translocation protein 1 (MALT1)–caspase-8– adaptor protein (ASC) complex, which contributes to processing and release of IL-1β. Right panel: Non-canonical caspase-11-dependent NLRP3 activation. In the first step, Gram-negative bacteria activate the TLR4–MyD88 and tumor necrosis factor receptor (TRIF) pathways, with consequent nuclear translocation of NF-κB, which promotes the transcription of IL-1β, IL-18, and NLRP3 as well as interferon regulatory factor (IRF)-3 and IRF7 genes. The IRF3–IRF7 complex (1) elicits the expression of IFN-α/β (2) that binds the interferon (IFN)-α/β receptor 1 IFNAR1/IFNAR2 receptor (3), leading to activation of the janus kinase/signal transducers and activators of transcription (JAK/STAT) pathway (4) and transcription of caspase-11 gene (5). In the second step, unidentified scaffold proteins or receptors induced by Gram-negative bacteria cleave and activate caspase-11, which induces pyroptosis as well as high-mobility group box 1 (HMGB1) and IL-1α release, and promotes the activation of NLRP3–ASC–caspase-1 pathway. Caspase-1 activation promotes also pyroptosis and HMGB1 release.
Paper: Phytochemicals as Novel Therapeutic Strategies for NLRP3 Inflammasome-Related Neurological, Metabolic, and Inflammatory Diseases. Carolina Pellegrini, et al. Int J Mol Sci. 2019 Jun;20(12):2876. PMC6627634, Figure 2
Pathway figure: Diagram showing the different molecular mechanisms of non-canonical NLRP3 inflammasome activations
